Reaction: diphosphate + 5-carboxy-1-(5-O-phospho-beta-D-ribofuranosyl)pyridinium-3-carbonyl adenylate = H(+) + ATP + pyridinium-3,5-dicarboxylate mononucleotide
Mass and charge balanced.
Compounds:
- diphosphate (MNXM11; chebi:33019), HO7P2, charge -3, SMILES [H]OP(=O)([O-])OP(=O)([O-])[O-]
- 5-carboxy-1-(5-O-phospho-beta-D-ribofuranosyl)pyridinium-3-carbonyl adenylate (MNXM745225; chebi:137355), C22H23N6O17P2, charge -3, SMILES NC1=NC=NC2=C1N=CN2[C@@H]1O[C@H](COP(=O)([O-])OC(=O)C2=CC(C(=O)[O-])=C[N+]([C@@H]3O[C@H](COP(=O)([O-])[O-])[C@@H](O)[C@H]3O)=C2)[C@@H](O)[C@H]1O
- H(+) (MNXM1; mnx:PROTON), H, charge 1, SMILES [H+]
- ATP (MNXM3; chebi:30616), C10H12N5O13P3, charge -4, SMILES NC1=NC=NC2=C1N=CN2[C@@H]1O[C@H](COP(=O)([O-])OP(=O)([O-])OP(=O)([O-])[O-])[C@@H](O)[C@H]1O
- pyridinium-3,5-dicarboxylate mononucleotide (MNXM745224; chebi:137353), C12H11NO11P, charge -3, SMILES O=C([O-])C1=CC(C(=O)[O-])=C[N+]([C@@H]2O[C@H](COP(=O)([O-])[O-])[C@@H](O)[C@H]2O)=C1

The same reaction in each source database:
- KEGG: ATP + Pyridinium-3,5-biscarboxylic acid mononucleotide <=> Diphosphate + 5-Carboxy-1-(5-O-phospho-beta-D-ribofuranosyl)pyridin-1-ium-3-carbonyl adenylate
- MetaCyc: ATP + pyridin-1-ium-3,5-dicarboxylate mononucleotide + H+ => diphosphate + 5-carboxy-1-(5-O-phospho-beta-D-ribofuranosyl)pyridin-1-ium-3-carbonyl adenylate
- Rhea: pyridinium-3,5-dicarboxylate mononucleotide + ATP + H(+) = 5-carboxy-1-(5-O-phospho-beta-D-ribofuranosyl)pyridinium-3-carbonyl adenylate + diphosphate
- ModelSEED: ATP + P2CMN = PPi + 5-carboxy-1-(5-O-phospho-beta-D-ribofuranosyl)pyridin-1-ium-3-carbonyl adenylate

Names: intrinsic cysteine-dependent pyridinium-3,5-bisthiocarboxylic acid mononucleotide synthase
EC numbers: 4.4.1.37 (intrinsic cysteine-dependent pyridinium-3,5-bisthiocarboxylic acid mononucleotide synthase)
Source identifiers: KEGG R12059, MetaCyc RXN-19043, Rhea 54760, ModelSEED rxn48107
MetaNetX MNXR170357
